Candidate Homo sapiens genes, from OCR of the figure and alias matching: HINT1

Caption: Schematic presentation of the glycine cleavage system (GCS), the possible routes of formaldehyde formation and the direct use of generated formaldehyde in a novel synthesis pathway of 1,3-propanediol based on a pyruvate-dependent aldolase
Paper: Formaldehyde formation in the glycine cleavage system and its use for an aldolase-based biosynthesis of 1,3-propanediol. Yingying Xu, et al. J Biol Eng. 2020;14:15. PMC7227101, Fig. 1
Pathway figure: Schematic presentation of the glycine cleavage system (GCS), the possible routes of formaldehyde formation and the direct use of generated formaldehyde in a novel synthesis pathway of 1,3-propanediol based on a pyruvate-dependent aldolase
